Relations of Homo sapiens ALOX5 in HumanCyc, through Pathway Commons
Pathway Commons derived these pairs by rule from the database's reactions. Any PMIDs belong to those reactions, and may not test the pair.

ALOX5 catalyses a step that follows the step catalysed by ENPP2 [PMID 14998370, 27245907]; FAAH [PMID 3006030, 3118366, 3164719, 9122178, 9822713, 17015445 and 1 more]; FAAH2 [PMID 3164719, 17015445]; GDE1 [PMID 10760272, 27245907]; NAPEPLD [PMID 16527816, 27245907].